Reaction: NADH (MNXM10) + dehydroabietadienal (MNXM734770) = levopimaradienol (MNXM734877) + NAD(+) (MNXM8)
Not balanced or not checked.

The same reaction in each source database:
- ModelSEED: NAD + levopimaradienol = NADH + 3 H+ + dehydroabietadienal

Names: alcohol dehydrogenase [NAD(P)+]; ALCOHOL-DEHYDROGENASE-NADP+-RXN.c.metaexp.CPD-8705_CPD-8724_NAD_NADH; alcohol dehydrogenase [NAD(P)]; alcohol:NAD(P)+ oxidoreductase; aldehyde reductase (NADPH/NADH); retinal reductase; alcohol dehydrogenase [NAD(P)(+)]
EC numbers: 1.1.1.71 (alcohol dehydrogenase [NAD(P)(+)])
Source identifiers: ModelSEED rxn36253
MetaNetX MNXR181579
